Organism: multiple species (generic pathway)

Steps (the source gives no order; links and order are inferred where one step's product is used by another):

Step 1: State transition
Inputs: NADPH + NH3 + 2-ketoglutarate
Outputs: glutamate + NADP
Enzyme or catalyst: Glutamate Dehydrogenase
Where:
  Glutamate Dehydrogenase: family of Homo sapiens GLUD2, GLUD1; Anopheles gambiae 1275909, 1274510; Arabidopsis thaliana GDH2, At1g51720, GDH1, GSH3; Aspergillus nidulans FGSC A4 gdhA; Bacillus subtilis subsp. subtilis str. 168 gudB, rocG; Bacteroides thetaiotaomicron VPI-5482 BT_1973, gdhA; Bos taurus GLUD1; Caenorhabditis briggsae A0AAE9EPW8; Caenorhabditis elegans gdh-1; Danio rerio glud1b, glud1a; Deinococcus radiodurans R1 = ATCC 13939 = DSM 20539 DR_0980, DR_1718; Drosophila melanogaster bb8, Gdh; Escherichia coli K-12 gdhA; Fusobacterium nucleatum subsp. nucleatum ATCC 25586 C7Y58_05505; Giardia lamblia ATCC 50803 GL50803_0021942; Halobacterium salinarum NRC-1 gdhA2, gdhB, gdhA1; Macaca mulatta GLUD1; Methanosarcina acetivorans C2A gdhA; Mus musculus Glud1; Neurospora crassa OR74A gdh; Oryza sativa Japonica Group GDH1, A0A0P0V4B0; Pan troglodytes GLUD1; Plasmodium falciparum 3D7 PF3D7_1416500; Pseudomonas aeruginosa PAO1 gdhA; Pyrobaculum aerophilum str. IM2 PAE1996, PAE3438; Rattus norvegicus Glud1; Saccharolobus solfataricus P2 gdhA-3, gdhA-2, gdhA-1, gdhA-4; Saccharomyces cerevisiae S288C GDH1, GDH3; Schizosaccharomyces pombe 972h- gdh1; Sclerotinia sclerotiorum 1980 UF-70 SS1G_09120; Streptomyces coelicolor A3(2) gdhA; Synechocystis sp. PCC 6803 substr. Kazusa gdhA; Thermococcus kodakarensis KOD1 gdhA; Thermotoga maritima MSB8 gdhA; Xenopus tropicalis glud1
Next: step 2

Step 2: State transition
Inputs: glutamate + NH3 + ATP
Outputs: PO4 + ADP + glutamine
Enzyme or catalyst: Glutamine synthetase
Where:
  Glutamine synthetase: family of Homo sapiens GLUL; Anopheles gambiae AGAP008988, 1273608; Aquifex aeolicus VF5 glnA; Arabidopsis thaliana GLN1-3, NODGS, GLN1-1, GLN1-2, GLN1-5, GLN2; Aspergillus nidulans FGSC A4 fluG, glnA; Bacillus subtilis subsp. subtilis str. 168 glnA; Bos taurus GLUL; Bradyrhizobium diazoefficiens USDA 110 glnII, blr2084; Caenorhabditis briggsae A0AAE9IV53, A0AAE9EL98; Caenorhabditis elegans gln-5, gln-6, gln-2, gln-3; Canis lupus familiaris GLUL; Chlamydomonas reinhardtii CHLRE_12g530650v5, CHLRE_12g530600v5; Cryptococcus deneoformans JEC21 GLN1; Danio rerio glula, glulb; Deinococcus radiodurans R1 = ATCC 13939 = DSM 20539 DR_0451; Drosophila melanogaster Gs1, Gs2; Escherichia coli K-12 glnA, puuA; Gallus gallus GLUL; Halobacterium salinarum NRC-1 glnA; Macaca mulatta GLUL; Methanocaldococcus jannaschii DSM 2661 glnA; Methanosarcina acetivorans C2A glnA; Monodelphis domestica F6PH60; Mus musculus Glul; Mycobacterium tuberculosis H37Rv glnA3, glnA1, glnA4, glnA2; Neurospora crassa OR74A NCU04264; Ornithorhynchus anatinus GLUL; Oryza sativa Japonica Group GLN1-2, GLN2, GLN1-1, GLN1-3; Pan troglodytes GLUL; Pseudomonas aeruginosa PAO1 PA5522, spuI, spuB, PA1566, PA2040, glnA, PA3356, PA5508; Pyrobaculum aerophilum str. IM2 PAE3442, PAE2556; Saccharolobus solfataricus P2 glnA, glnA-2, glnA-3; Saccharomyces cerevisiae S288C GLN1; Schizosaccharomyces pombe 972h- gln1; Streptomyces coelicolor A3(2) glnA3, glnII, glnA2, glnA, glnA4; Strongylocentrotus purpuratus LOC574926; Synechocystis sp. PCC 6803 substr. Kazusa glnA; Thermococcus kodakarensis KOD1 glnA; Thermotoga maritima MSB8 glnA
Next: step 3

Step 3: State transition
Inputs: NADPH + 2-ketoglutarate + glutamine
Outputs: glutamate + NADP
Enzyme or catalyst: Glutamine synthase
Where:
  Glutamine synthase: family of Homo sapiens LGSN, GLUL; Anopheles gambiae AGAP008988, 1273608; Aquifex aeolicus VF5 glnA; Arabidopsis thaliana GLN1-3, NODGS, GLN1-1, GLN1-2, GLN1-5, GLN2; Bacillus subtilis subsp. subtilis str. 168 glnA; Bacteroides thetaiotaomicron VPI-5482 BT_0785, BT_4339, BT_0543; Bos taurus GLUL; Caenorhabditis briggsae A0AAE9IV53, A0AAE9EL98; Caenorhabditis elegans gln-5, gln-6, gln-2, gln-3; Canis lupus familiaris GLUL; Chlamydomonas reinhardtii CHLRE_12g530650v5, CHLRE_12g530600v5; Danio rerio glula, glulb; Deinococcus radiodurans R1 = ATCC 13939 = DSM 20539 DR_0451, DR_2033; Dictyostelium discoideum glnA1; Drosophila melanogaster Gs1, Gs2; Escherichia coli K-12 puuA; Gallus gallus GLUL; Gloeobacter violaceus PCC 7421 gll2499, glnA; Leptospira interrogans serovar Lai str. 56601 glnA; Macaca mulatta GLUL; Methanosarcina acetivorans C2A glnA; Monodelphis domestica F6PH60; Mus musculus Glul, Lgsn; Neurospora crassa OR74A NCU02479, gln-2, gln-1, NCU04264; Ornithorhynchus anatinus GLUL; Oryza sativa Japonica Group GLN1-2, GLN2, GLN1-1, GLN1-3; Pan troglodytes LGSN, GLUL; Rattus norvegicus Lgsn; Rhodopirellula baltica SH 1 glnII; Saccharomyces cerevisiae S288C GLN1; Schizosaccharomyces pombe 972h- gln1; Streptomyces coelicolor A3(2) SCO6961, glnA3, glnII, glnA2, SCO1932, glnA, glnA4; Thermotoga maritima MSB8 glnA
Next: step 2

Members (4): GLUD1, GLUD2, GLUL, LGSN

Name of the pathway: Glutamine glutamate conversion
PANTHER Pathway P02745

The interconversion between the amino acids glutamate and glutamine.
Website=www.biocyc.org/Ecoli/Pathways/
Reference: Biochemistry (text) Voet and Voet